Reaction: 9-O-Ac-alpha-Neu5Ac-(2->8)-alpha-Neu5Ac-(2->3)-beta-D-Gal-(1->4)-beta-D-Glc-(1<->1')-Cer (MNXM39611) [side 1] = 9-O-Ac-alpha-Neu5Ac-(2->8)-alpha-Neu5Ac-(2->3)-beta-D-Gal-(1->4)-beta-D-Glc-(1<->1')-Cer (MNXM39611) [side 2]
Mass and charge balanced. Transport between compartments.
Compounds:
- 9-O-Ac-alpha-Neu5Ac-(2->8)-alpha-Neu5Ac-(2->3)-beta-D-Gal-(1->4)-beta-D-Glc-(1<->1')-Cer (MNXM39611; chebi:61730), C55H92N3O30*, charge 0, SMILES [*]C(=O)N[C@@H](CO[C@@H]1O[C@H](CO)[C@@H](O[C@@H]2O[C@H](CO)[C@H](O)[C@H](O[C@]3(C(=O)O)C[C@H](O)[C@@H](NC(C)=O)[C@H]([C@H](O)[C@@H](CO)O[C@]4(C(=O)O)C[C@H](O)[C@@H](NC(C)=O)[C@H]([C@H](O)[C@H](O)COC(C)=O)O4)O3)[C@H]2O)[C@H](O)[C@H]1O)[C@H](O)/C=C/CCCCCCCCCCCCC

The same reaction in each source database:
- BiGG: 9-O-Acetylated GD3 [model boundary] = 9-O-Acetylated GD3 [extracellular]
- BiGG: 9-O-Acetylated GD3 [extracellular] = 9-O-Acetylated GD3 [cytosol]
- BiGG: 9-O-Acetylated GD3 [Golgi] = 9-O-Acetylated GD3 [cytosol]

Names: 9-O-Acetylated GD3 (cho) exchange; Oagd3 hs transport; Oagd3 hs intracellular transport

Source identifiers: BiGG EX_oagd3_cho_e, BiGG OAGD3te_cho, BiGG OAGD3tg_cho
MetaNetX MNXR102105
